MNXR173464: R06082

Reaction: Chitin + H2O = N-acetyl-D-glucosaminide
Not balanced or not checked.
Compounds:
- Chitin (MNXM46301; seedM:cpd11683)
- H2O (WATER; mnx:WATER), H2O, charge 0, SMILES [H]O[H]
- N-acetyl-D-glucosaminide (MNXM8906; chebi:28401), C8H14NO6*, charge 0, SMILES [*]OC1O[C@H](CO)[C@@H](O)[C@H](O)[C@H]1NC(C)=O
EC numbers: 3.2.1.14 (chitinase)

The same reaction in each source database:
- ModelSEED rxn15580 (R06082): H2O + Chitin = H+ + N-Acetyl-D-glucosaminide
